Panitumumab (USAN/INN)
KEGG drug D05350
Also called: Panitumumab (genetical recombination) (JAN); Vectibix (TN)

[Properties]
* Type: Monoclonal antibody

[Efficacy]
* Antineoplastic, Anti-epidermal growth factor receptor antibody

[Diseases]
* Colorectal cancer (KRAS and NRAS wild type)

[Targets]
* EGFR

[Pathways of the targets]
* MAPK signaling pathway (hsa04010)
* ErbB signaling pathway (hsa04012)
* Pathways in cancer (hsa05200)

[Networks]
* Colorectal cancer (nt06260)

[Class]
* Antineoplastic
* DG01918  Tyrosine kinase inhibitor
* DG01917  Receptor tyrosine kinase inhibitor
* DG03162  EGFR inhibitor

[Classification]
* Anatomical Therapeutic Chemical (ATC) classification > L ANTINEOPLASTIC AND IMMUNOMODULATING AGENTS > L01 ANTINEOPLASTIC AGENTS > L01F MONOCLONAL ANTIBODIES AND ANTIBODY DRUG CONJUGATES > L01FE EGFR (Epidermal Growth Factor Receptor) inhibitors > L01FE02 Panitumumab
* USP drug classification > Antineoplastics > Monoclonal Antibody/Antibody-Drug Conjugate > Anti-EGFR Antibodies > Panitumumab
* Therapeutic category of drugs in Japan > 4  Agents affecting cellular function > 42  Antineoplastics > 429  Miscellaneous > 4291  Other Antitumors
* Drug groups > Antineoplastic > DG01918  Tyrosine kinase inhibitor > DG01917  Receptor tyrosine kinase inhibitor > DG03162  EGFR inhibitor
* Drug classes > Antineoplastic > DG03162  EGFR inhibitor
* Target-based classification of drugs > Protein kinases > Receptor tyrosine kinases (RTK) > EGFR family > EGFR
* New drug approvals in the USA [br08319.html] > New molecular entities and new therapeutic biological products
* New drug approvals in Europe [br08329.html] > European public assessment reports (EPAR) authorised medicine
* New drug approvals in Japan [br08318.html] > Drugs with new active ingredients
* New drug approvals in the USA, Europe and Japan [br08328.html] > Approval dates by FDA, EMA and PMDA
* Pharmacogenomic biomarkers [br08341.html] > Somatic variations in targeted cancer therapies

[Comment]
* Therapeutic category: 4291
* ATC code: L01FE02
* Product: D05350<JP/US>

[Cross-references]
* CAS: 339177-26-3
* PubChem: 47207035
* J-GLOBAL: J2.309.659E
